EC 1.13.11.1: catechol 1,2-dioxygenase (BRENDA) (part 4 of 7)

KM (continued):
- 0.053 mM for 4-methylcatechol (wild type enzyme, in 100 mM Tris-HCl pH 8.5, temperature not specified in the publication); Acinetobacter radioresistens [Micalella 2011]
- 0.053 mM for 4-methylcatechol (wild-type enzyme); Acinetobacter radioresistens [Caglio 2009]
- 0.06 mM for oxygen; Pseudomonas putida [Nakai 1988]
- 0.0691 mM for catechol (mutant A72D); Acinetobacter radioresistens [Caglio 2009]
- 0.09 mM for 4-methylcatechol; Pseudomonas putida [Ridder 1998]
- 0.0936 mM for 4-methylcatechol (mutant A72D); Acinetobacter radioresistens [Caglio 2009]
- 0.096 mM for oxygen (isoenzymes 1 and 2); Pseudomonas putida [Nakai 1980]
- 0.097 mM for Hydroxyquinol (in 50 mM Tris/HCl, pH 7.2, 25°C); Rhodococcus opacus [Matera 2010]
- 0.098 mM for oxygen (isoenzyme 3); Pseudomonas putida [Nakai 1980]
- 0.1 mM for oxygen; Cupriavidus necator [Sauret-Ignazi 1996]
- 0.11 mM for catechol; Pseudomonas putida [Ridder 1998]
- 0.17 mM for 4-Chlorocatechol; Pseudomonas putida [Ridder 1998]
- 0.2081 mM for 4-Chlorocatechol (mutant A72D); Acinetobacter radioresistens [Caglio 2009]
- 0.213 mM for 4-methylcatechol (mutant A72S); Acinetobacter radioresistens [Caglio 2009]
- 0.286 mM for 3-methylcatechol; Geobacillus sp. [Giedraityte 2009]
- 0.3 mM for 4-bromocatechol; Pseudomonas putida [Ridder 1998]
- 0.31 mM for protocatechuate (in 50 mM Tris/HCl, pH 7.2, 25°C); Rhodococcus opacus [Matera 2010]
- 0.4 mM for 4-methylcatechol; Geobacillus sp. [Giedraityte 2009]
- 0.435 mM for 4-methylcatechol (mutant A72N); Acinetobacter radioresistens [Caglio 2009]
- 0.64 mM for 4-Chlorocatechol (at pH 7.2 and 45°C); Rhodococcus opacus [Subbotina 2016]
- 0.7 mM for 2,3-Dihydroxybenzoic acid (in 50 mM Tris/HCl, pH 7.2, 25°C); Rhodococcus opacus [Matera 2010]

kcat:
- 0.04 s-1 for protocatechuate (in 50 mM Tris/HCl, pH 7.2, 25°C); Rhodococcus opacus [Matera 2010]
- 0.17 s-1 for 4,5-dichlorocatechol (mutant enzyme A72G, in 100 mM Tris-HCl pH 8.5, temperature not specified in the publication); Acinetobacter radioresistens [Micalella 2011]
- 0.17 s-1 for 4,5-dichlorocatechol (mutant enzyme L69A, in 100 mM Tris-HCl pH 8.5, temperature not specified in the publication); Acinetobacter radioresistens [Micalella 2011]
- 0.18 s-1 for 3-chlorocatechol (in 50 mM Tris/HCl, pH 7.2, 25°C); Rhodococcus opacus [Matera 2010]
- 0.18 s-1 for 4,5-dichlorocatechol (wild type enzyme, in 100 mM Tris-HCl pH 8.5, temperature not specified in the publication); Acinetobacter radioresistens [Micalella 2011]
- 0.27 s-1 for 4-Chlorocatechol (in 50 mM Tris/HCl, pH 7.2, 25°C); Rhodococcus opacus [Matera 2010]
- 0.28 s-1 for 2,3-Dihydroxybenzoic acid (in 50 mM Tris/HCl, pH 7.2, 25°C); Rhodococcus opacus [Matera 2010]
- 0.28 s-1 for Hydroxyquinol (in 50 mM Tris/HCl, pH 7.2, 25°C); Rhodococcus opacus [Matera 2010]
- 0.34 s-1 for 4-Chlorocatechol (mutant enzyme L69A, in 100 mM Tris-HCl pH 8.5, temperature not specified in the publication); Acinetobacter radioresistens [Micalella 2011]
- 0.4 s-1 for 3-methylcatechol; Ralstonia sp. [Wang 2001]
- 0.4 s-1 for 4,5-difluorocatechol (rate dependent on the nucleophilic reactivity); Pseudomonas putida [Ridder 1998]
- 0.4 s-1 for 4-chloro-5-fluorocatechol (rate dependent on the nucleophilic reactivity); Pseudomonas putida [Ridder 1998]
- 0.52 s-1 for 3-methylcatechol (mutant enzyme L69A, in 100 mM Tris-HCl pH 8.5, temperature not specified in the publication); Acinetobacter radioresistens [Micalella 2011]
- 0.63 s-1 for 4-bromocatechol (rate dependent on the nucleophilic reactivity); Pseudomonas putida [Ridder 1998]
- 0.7 s-1 for 4-Chlorocatechol (pH not specified in the publication, 25°C); Pseudomonas reinekei [Camara 2007]
- 0.72 s-1 for 4-methylcatechol (mutant enzyme L69A, in 100 mM Tris-HCl pH 8.5, temperature not specified in the publication); Acinetobacter radioresistens [Micalella 2011]
- 0.8 s-1 for 3-methylcatechol (pH not specified in the publication, 25°C); Pseudomonas reinekei [Camara 2007]
- 0.83 s-1 for 4-Chlorocatechol (wild type enzyme, in 100 mM Tris-HCl pH 8.5, temperature not specified in the publication); Acinetobacter radioresistens [Micalella 2011]
- 1 s-1 for 4-Chlorocatechol; Cupriavidus necator [Sauret-Ignazi 1996]
- 1.1 s-1 for 3-methylcatechol; Pseudomonas aeruginosa [Wang 2006]
- 1.3 s-1 for 4-Chlorocatechol (rate dependent on the nucleophilic reactivity); Pseudomonas putida [Ridder 1998]
- 1.59 s-1 for 3-methylcatechol (wild type enzyme, in 100 mM Tris-HCl pH 8.5, temperature not specified in the publication); Acinetobacter radioresistens [Micalella 2011]
- 1.6 s-1 for 4-methylcatechol; Ralstonia sp. [Wang 2001]
- 1.7 s-1 for 4-Chlorocatechol (pH not specified in the publication, 25°C); Pseudomonas reinekei [Camara 2007]
- 1.74 s-1 for 4-Chlorocatechol (mutant enzyme A72G, in 100 mM Tris-HCl pH 8.5, temperature not specified in the publication); Acinetobacter radioresistens [Micalella 2011]
- 10.23 s-1 for catechol (in 50 mM Tris/HCl, pH 7.2, 25°C); Rhodococcus opacus [Matera 2010]
- 10.62 s-1 for 3-methylcatechol (in 50 mM Tris/HCl, pH 7.2, 25°C); Rhodococcus opacus [Matera 2010]
- 11.6 s-1 for catechol; Rhodococcus rhodochrous [Strachan 1998]
- 12 s-1 for 4-methylcatechol (rate dependent on the nucleophilic reactivity); Pseudomonas putida [Ridder 1998]
- 13.56 s-1 for catechol (pH 8.0, 35°C, mutant A72G); Acinetobacter radioresistens [Caglio 2013]
- 13.6 s-1 for catechol (mutant enzyme A72G, in100 mM Tris-HCl pH 8.5, temperature not specified in the publication); Acinetobacter radioresistens [Micalella 2011]
- 14.72 s-1 for catechol (pH 8.0, 35°C, mutant A72P); Acinetobacter radioresistens [Caglio 2013]
- 15.48 s-1 for catechol (pH 8.0, 35°C, mutant A72S); Acinetobacter radioresistens [Caglio 2013]
- 15.8 s-1 for catechol; Acinetobacter radioresistens [Briganti 1997]
- 16.13 s-1 for catechol (pH 8.5, temperature not specified in the publication); Stutzerimonas stutzeri [Rodriguez-Salazar 2020]
- 2-8 s-1 for catechol (25°C); Candida albicans [Tsai 2007]
- 2.04 s-1 for catechol (pH 8.0, 35°C, mutant A72G/L69G); Acinetobacter radioresistens [Caglio 2013]
- 2.3 s-1 for 3-methylcatechol (pH not specified in the publication, 25°C); Pseudomonas reinekei [Camara 2007]
- 2.41 s-1 for pyrogallol (in 50 mM Tris/HCl, pH 7.2, 25°C); Rhodococcus opacus [Matera 2010]
- 2.7 s-1 for 4-methylcatechol (pH not specified in the publication, 25°C); Pseudomonas reinekei [Camara 2007]
- 20 s-1 for catechol; Cupriavidus necator [Sauret-Ignazi 1996]
- 20.7 s-1 for 4-methylcatechol (pH not specified in the publication, 25°C); Pseudomonas reinekei [Camara 2007]
- 24.2 s-1 for catechol (wild type enzyme, in100 mM Tris-HCl pH 8.5, temperature not specified in the publication); Acinetobacter radioresistens [Micalella 2011]
- 26.7 s-1 for catechol; Pseudomonas fluorescens [Hayaishi 1963, Hayaishi 1957]
- 3.4 s-1 for 4-Fluorocatechol (rate dependent on the nucleophilic reactivity); Pseudomonas putida [Ridder 1998]
- 3.65 s-1 for catechol (pH 8.0, 35°C); Cupriavidus campinensis [Han 2020]
- 30.03 s-1 for catechol (pH 8.0, 35°C, wild-type enzyme); Acinetobacter radioresistens [Caglio 2013]
- 31.3 s-1 for catechol (isoenzyme B); Acinetobacter radioresistens [Briganti 2000]
- 36 s-1 for catechol; Pseudomonas putida [Ridder 1998]
- 4 s-1 for 4-Fluorocatechol; Cupriavidus necator [Sauret-Ignazi 1996]
- 4 s-1 for 4-methylcatechol; Cupriavidus necator [Sauret-Ignazi 1996]
- 4.42 s-1 for catechol (mutant enzyme L69A, in 100 mM Tris-HCl pH 8.5, temperature not specified in the publication); Acinetobacter radioresistens [Micalella 2011]
- 4.81 s-1 for catechol (pH 8.0, 35°C, mutant L69A); Acinetobacter radioresistens [Caglio 2013]
- 45 s-1 for catechol (isoenzyme 3); Pseudomonas putida [Nakai 1980]
- 48.7 s-1 for catechol (isoenzyme A); Acinetobacter radioresistens [Briganti 2000]
- 49 s-1 for catechol (isoenzyme 2); Pseudomonas putida [Nakai 1980]
- 5.45 s-1 for 4-methylcatechol (wild type enzyme, in 100 mM Tris-HCl pH 8.5, temperature not specified in the publication); Acinetobacter radioresistens [Micalella 2011]
- 5.51 s-1 for 4-methylcatechol (mutant enzyme A72G, in 100 mM Tris-HCl pH 8.5, temperature not specified in the publication); Acinetobacter radioresistens [Micalella 2011]
- 5.6 s-1 for 4-methylcatechol; Pseudomonas aeruginosa [Wang 2006]
- 5.6 s-1 for 4-methylcatechol (25°C); Candida albicans [Tsai 2007]
- 54 s-1 for catechol (isoenzyme 1); Pseudomonas putida [Nakai 1980]
- 6.3 s-1 for 4-methylcatechol; Rhodococcus rhodochrous [Strachan 1998]
- 7.2 s-1 for catechol; Pseudomonas aeruginosa [Wang 2006]
- 7.32 s-1 for 4-methylcatechol (in 50 mM Tris/HCl, pH 7.2, 25°C); Rhodococcus opacus [Matera 2010]
- 7.5 s-1 for catechol (pH not specified in the publication, 25°C); Pseudomonas reinekei [Camara 2007]
- 8.7 s-1 for catechol (pH not specified in the publication, 25°C); Pseudomonas reinekei [Camara 2007]
- 9.5 s-1 for 3-methylcatechol; Rhodococcus rhodochrous [Strachan 1998]
- 9.6 s-1 for catechol; Ralstonia sp. [Wang 2001]

kcat/KM:
- 0.0003 mM-1 s-1 for 4-methylcatechol (pH not specified in the publication, 25°C); Pseudomonas reinekei [Camara 2007]
- 0.0004 mM-1 s-1 for 3-methylcatechol (pH not specified in the publication, 25°C); Pseudomonas reinekei [Camara 2007]
- 0.0007 mM-1 s-1 for 4-Chlorocatechol (pH not specified in the publication, 25°C); Pseudomonas reinekei [Camara 2007]
- 0.0008 mM-1 s-1 for 3-methylcatechol (pH not specified in the publication, 25°C); Pseudomonas reinekei [Camara 2007]
- 0.001 mM-1 s-1 for catechol (pH not specified in the publication, 25°C); Pseudomonas reinekei [Camara 2007]
- 0.0017 mM-1 s-1 for 4-Chlorocatechol (pH not specified in the publication, 25°C); Pseudomonas reinekei [Camara 2007]
- 0.0109 mM-1 s-1 for catechol (pH not specified in the publication, 25°C); Pseudomonas reinekei [Camara 2007]
- 0.0122 mM-1 s-1 for 4-methylcatechol (pH not specified in the publication, 25°C); Pseudomonas reinekei [Camara 2007]
- 0.133 mM-1 s-1 for 4-Chlorocatechol (at pH 7.2 and 45°C); Rhodococcus opacus [Subbotina 2016]
- 0.15 mM-1 s-1 for protocatechuate (in 50 mM Tris/HCl, pH 7.2, 25°C); Rhodococcus opacus [Matera 2010]
- 0.4 mM-1 s-1 for 2,3-Dihydroxybenzoic acid (in 50 mM Tris/HCl, pH 7.2, 25°C); Rhodococcus opacus [Matera 2010]
- 1000 mM-1 s-1 for 4-methylcatechol (wild type enzyme, in 100 mM Tris-HCl pH 8.5, temperature not specified in the publication); Acinetobacter radioresistens [Micalella 2011]
- 10845 mM-1 s-1 for catechol (at pH 7.2 and 45°C); Rhodococcus opacus [Subbotina 2016]
- 11800 mM-1 s-1 for catechol (wild type enzyme, in 100 mM Tris-HCl pH 8.5, temperature not specified in the publication); Acinetobacter radioresistens [Micalella 2011]
- 1460 mM-1 s-1 for catechol (mutant enzyme A72G, in 100 mM Tris-HCl pH 8.5, temperature not specified in the publication); Acinetobacter radioresistens [Micalella 2011]
- 1633 mM-1 s-1 for 3-methylcatechol (in 50 mM Tris/HCl, pH 7.2, 25°C); Rhodococcus opacus [Matera 2010]
- 182 mM-1 s-1 for 4-Chlorocatechol (in 50 mM Tris/HCl, pH 7.2, 25°C); Rhodococcus opacus [Matera 2010]
- 1828 mM-1 s-1 for 4-methylcatechol (in 50 mM Tris/HCl, pH 7.2, 25°C); Rhodococcus opacus [Matera 2010]
- 2.8 mM-1 s-1 for Hydroxyquinol (in 50 mM Tris/HCl, pH 7.2, 25°C); Rhodococcus opacus [Matera 2010]
- 255 mM-1 s-1 for 3-chlorocatechol (in 50 mM Tris/HCl, pH 7.2, 25°C); Rhodococcus opacus [Matera 2010]
- 280 mM-1 s-1 for 4-Chlorocatechol (mutant enzyme A72G, in 100 mM Tris-HCl pH 8.5, temperature not specified in the publication); Acinetobacter radioresistens [Micalella 2011]
- 3305 mM-1 s-1 for 3-methylcatechol (at pH 7.2 and 45°C); Rhodococcus opacus [Subbotina 2016]
- 3410 mM-1 s-1 for catechol (in 50 mM Tris/HCl, pH 7.2, 25°C); Rhodococcus opacus [Matera 2010]
- 3440 mM-1 s-1 for 4-Chlorocatechol (mutant enzyme L69A, in 100 mM Tris-HCl pH 8.5, temperature not specified in the publication); Acinetobacter radioresistens [Micalella 2011]
- 4200 mM-1 s-1 for 4-Chlorocatechol (wild type enzyme, in 100 mM Tris-HCl pH 8.5, temperature not specified in the publication); Acinetobacter radioresistens [Micalella 2011]
- 458 mM-1 s-1 for 1,2,3-benzenetriol (at pH 7.2 and 45°C); Rhodococcus opacus [Subbotina 2016]
- 535 mM-1 s-1 for pyrogallol (in 50 mM Tris/HCl, pH 7.2, 25°C); Rhodococcus opacus [Matera 2010]
- 550 mM-1 s-1 for 4-methylcatechol (mutant enzyme A72G, in 100 mM Tris-HCl pH 8.5, temperature not specified in the publication); Acinetobacter radioresistens [Micalella 2011]
- 5547 mM-1 s-1 for 4-methylcatechol (at pH 7.2 and 45°C); Rhodococcus opacus [Subbotina 2016]
- 570 mM-1 s-1 for 4-methylcatechol (mutant enzyme L69A, in 100 mM Tris-HCl pH 8.5, temperature not specified in the publication); Acinetobacter radioresistens [Micalella 2011]
- 7100 mM-1 s-1 for 3-methylcatechol (wild type enzyme, in 100 mM Tris-HCl pH 8.5, temperature not specified in the publication); Acinetobacter radioresistens [Micalella 2011]
- 7800 mM-1 s-1 for catechol (mutant enzyme L69A, in 100 mM Tris-HCl pH 8.5, temperature not specified in the publication); Acinetobacter radioresistens [Micalella 2011]
- 880 mM-1 s-1 for 3-methylcatechol (mutant enzyme L69A, in 100 mM Tris-HCl pH 8.5, temperature not specified in the publication); Acinetobacter radioresistens [Micalella 2011]

Specific activity:
- 0.002 µmol/min/mg; Arthrobacter citreus [Karigar 2006]
- 0.01 µmol/min/mg (whole cell induced by D-fructose, pH 7.4, 30°C); Cupriavidus necator [Pieper 1993]
- 0.02 µmol/min/mg (growth condition: LB medium added with 500mg/l catechol); Sphingobium xenophagum [Gou 2009]
- 0.041 µmol/min/mg (substrate 3-chlorocatechol, crude enzyme extract); Pseudomonas aeruginosa [Blasco 2008]
- 0.06 µmol/min/mg (inductor phenol, cell-free extract from Stenotrophomonas maltophilia); Stenotrophomonas maltophilia [Guzik 2009]
- 0.0948 µmol/min/mg (CatA1); Burkholderia sp. [Suzuki 2002]
- 0.12 µmol/min/mg (inductor vanillic acid, cell-free extract from Stenotrophomonas maltophilia); Stenotrophomonas maltophilia [Guzik 2009]
- 0.121 µmol/min/mg (3-chlorocatechol); Pseudomonas sp. [Dorn 1978]
- 0.137 µmol/min/mg (substrate 4-chlorocatechol, crude enzyme extract); Pseudomonas aeruginosa [Blasco 2008]
- 0.138 µmol/min/mg (Intracellular enzyme activity of C12D in crude lysate); Pseudomonas putida [Cao 2008]
- 0.14 µmol/min/mg (cells cultivated with benzoate); Corynebacterium glutamicum [Shen 2004]
- 0.16 µmol/min/mg (cells cultivated with phenol); Corynebacterium glutamicum [Shen 2004]
- 0.172 µmol/min/mg (4-chlorocatechol); Pseudomonas sp. [Dorn 1978]
- 0.19 µmol/min/mg (whole cell induced by 2,4-dichlorophenoxyacetate, pH 7.4, 30°C); Cupriavidus necator [Pieper 1993]
- 0.246 µmol/min/mg (substrate catechol, crude enzyme extract); Pseudomonas aeruginosa [Blasco 2008]
- 0.348 µmol/min/mg (pyrocatechase II, at room temperature, instable to chromatography and dilution); Pseudomonas sp. [Dorn 1978]
- 0.355 µmol/min/mg; Priestia megaterium [Bouknight 1975]
- 0.41 µmol/min/mg (whole cell induced by 2-chloro-4-methylphenoxyacetic acid, pH 7.4, 30°C); Cupriavidus necator [Pieper 1993]
- 0.5 µmol/min/mg (growth condition: catechol); Sphingobium xenophagum [Gou 2009]
- 0.64 µmol/min/mg (catechol); Pseudomonas sp. [Dorn 1978]
- 0.87 µmol/min/mg (crude enzyme); Pseudomonas putida [Sanakis 2003]
- 1.03 µmol/min/mg (inductor catechol, cell-free extract from Stenotrophomonas maltophilia); Stenotrophomonas maltophilia [Guzik 2009]
- 1.14 µmol/min/mg (growth condition: tryptone medium added with 500 mg/l catechol); Sphingobium xenophagum [Gou 2009]
- 1.2 µmol/min/mg (pH not specified in the publication, 25°C, substrate 4-chlorocatechol); Pseudomonas reinekei [Camara 2007]
- 1.4 µmol/min/mg (pH not specified in the publication, 25°C, substrate 3-methylcatechol); Pseudomonas reinekei [Camara 2007]
- 1.42 µmol/min/mg (crude enzyme, at pH 7.0 and 30°C); Acinetobacter sp. Y64 [Lin 2015]
- 10 µmol/min/mg; Pseudomonas aeruginosa [Wang 2006]
- 11.97 µmol/min/mg (inductor benzoic acid, cell-free extract from Stenotrophomonas maltophilia); Stenotrophomonas maltophilia [Guzik 2009]
- 12 µmol/min/mg (purified isozyme 3); Pseudomonas putida [Sanakis 2003]
- 12.3 µmol/min/mg (pH not specified in the publication, 25°C, substrate catechol); Pseudomonas reinekei [Camara 2007]
- 14.3 µmol/min/mg; Rhodococcus rhodochrous [Strachan 1998]
- 15 µmol/min/mg (pH 8.5, temperature not specified in the publication); Stutzerimonas stutzeri [Rodriguez-Salazar 2020]
- 15.13 µmol/min/mg (afer 10.6fold purification, at pH 7.0 and 30°C); Acinetobacter sp. Y64 [Lin 2015]
- 15.3 µmol/min/mg (pH not specified in the publication, 25°C, substrate catechol); Pseudomonas reinekei [Camara 2007]
- 17.9 µmol/min/mg (purified isozyme 2); Pseudomonas putida [Sanakis 2003]
- 18.15 µmol/min/mg; Cutaneotrichosporon cutaneum [Itoh 1981]
- 2.9 µmol/min/mg (pH not specified in the publication, 25°C, substrate 4-chlorocatechol); Pseudomonas reinekei [Camara 2007]
- 20 µmol/min/mg; Acinetobacter calcoaceticus [Patel 1976]
- 20 µmol/min/mg (pyrocatechase I, catechol); Pseudomonas sp. [Dorn 1978]
- 22.4 µmol/min/mg (purified isozyme 1); Pseudomonas putida [Sanakis 2003]
- 24 µmol/min/mg (catechol); Rhodococcus erythropolis [Aoki 1984a]
- 24.5 µmol/min/mg; Acinetobacter radioresistens [Briganti 1997]
- 3.8 µmol/min/mg (pH not specified in the publication, 25°C, substrate 3-methylcatechol); Pseudomonas reinekei [Camara 2007]
- 3.92 µmol/min/mg (CatA2); Burkholderia sp. [Suzuki 2002]
- 34 µmol/min/mg (enzyme purified from L-malate grown cells); Rhodococcus sp. [Matsumura 2004]
- 35 µmol/min/mg (enzyme purified from aniline-grown cells); Rhodococcus sp. [Matsumura 2004]
- 35.8 µmol/min/mg (pH not specified in the publication, 25°C, substrate 4-methylcatechol); Pseudomonas reinekei [Camara 2007]
- 36 µmol/min/mg (CD-III-2); Arthrobacter sp. [Murakami 1998]
- 37.65 µmol/min/mg (after 319fold purification, at pH 7.2 and 45°C); Rhodococcus opacus [Subbotina 2016]
- 38 µmol/min/mg (CD-I); Arthrobacter sp. [Murakami 1998]
- 4.4 µmol/min/mg (pH not specified in the publication, 25°C, substrate 4-methylcatechol); Pseudomonas reinekei [Camara 2007]
- 40 µmol/min/mg (CD-II); Arthrobacter sp. [Murakami 1998]
- 41 µmol/min/mg (CD-III-1); Arthrobacter sp. [Murakami 1998]
- 5.4 µmol/min/mg (purified recombinant enzyme); Corynebacterium glutamicum [Shen 2004]
- 51.1 µmol/min/mg; Rhizobium leguminosarum [Chen 1990]
- 6.25 µmol/min/mg; Rhizobium leguminosarum [Chen 1985]
- 63 µmol/min/mg; Candida albicans [Tsai 2007]
- 672 µmol/min/mg (purified enzyme, pH 7.4, 35°C); Pseudomonas putida [Guzik 2011]
- 7.42 µmol/min/mg; Geobacillus sp. [Giedraityte 2009]
- 9.36 µmol/min/mg; Cupriavidus necator [Sauret-Ignazi 1996]

Function:
- strain MT1 possesses two catechol 1,2-dioxygenases, encoded by the genes catA and salD, overview. The enzymes differ in their turnover rates for 4-chlorocatechol and especially for 4-methylcatechol, where C12OsalD exhibit significantly higher rates. Both enzymes also differ with respect to their apparent Km values; Pseudomonas reinekei [Camara 2007]
- structure-function relationships of wild-type and mutant enzymes, overview; Acinetobacter radioresistens [Caglio 2013]
- three-dimensional structure deduction, molecular modeling, overview; Stenotrophomonas maltophilia [Guzik 2013a]
- evolution (the enzyme is a non-heme Fe dioxygenase); Acinetobacter radioresistens [Caglio 2013]
- metabolism (4- and 5-methylsalicylate as growth substrates are effectively converted by enzymes of the sal cluster into 4-methylmuconolactone, followed by isomerization to 3-methylmuconolactone. The function of the sal gene cluster is therefore to channel both chloro-substituted and methyl-substituted salicylates into a catechol ortho cleavage pathway, followed by dismantling of the formed substituted muconolactones through specific pathways); Pseudomonas reinekei [Camara 2007]
- metabolism (the enzyme is part of the chloroaromatic pathway and catalyzes the third step of the cometabolism of 2-chloro-4-methylphenoxyacetate by Alcaligenes eutrophus JMP 134 after growth on 2,4-dichlorophenoxyacetate, overview); Cupriavidus necator [Pieper 1993]
- physiological function (catechol 1,2-dioxygenase is the key enzyme in ortho pathway of catechol degradation); Acinetobacter sp. [Pandeeti 2011]
- physiological function (the enzyme (ClcA) is recruited in pathways that are involved in the degradation of chlorinated aromatic compounds such as pentachlorophenol. It will also play a role in degradation pathways that produce alkylcatechols. ClcA is involved in pathways that generate catechol as a degradation pathway intermediate); Sphingobium scionense [Muthu 2018]
- physiological function (the enzyme catalyzes catechol ring-opening, a critical step in the degradation of aromatic compounds); Cupriavidus campinensis [Han 2020]
- physiological function (the enzyme is involved in aromatic compounds catabolism); Paracoccus sp. MKU1-A [Aravind 2021]
- physiological function (the enzyme is involved in pathways that generate catechol as a degradation pathway intermediate); Sphingobium scionense [Muthu 2018]

Expression:
- up-regulated (2,4-dichlorophenoxyacetate and 2-chloro-4-methylphenoxyacetate induce the enzyme, 2-chloro-4-methylphenoxyacetate induces the enzymes of the chloroaromatic pathway, i.e. 2,4-D monooxygenase, chlorophenol hydroxylase, catechol 1,2-dioxygenase type II, dichloromuconate cycloisomerase, dienelactone hydrolase and maleylacetate reductase); Cupriavidus necator [Pieper 1993]
- up-regulated (induced by naphthalene, biphenyl and pentachlorophenol); Sphingobium scionense [Muthu 2018]
- up-regulated (when used as sole carbon sources benzoate and meta-toluate lead to elevated expression); Sphingobium scionense [Muthu 2018]

References:
[Hayaishi 1963] Hayaishi, O. Direct oxygenation by O2. Oxygenases (1963), The Enzymes, 2nd Ed (Boyer, P. D. , Lardy, H. , Myrbäck, K. , eds. ), 8, 353-371.
[Hayaishi 1957] Hayaishi, O.; Katagiri, M.; Rothberg, S. Studies on oxygenases: pyrocatechase (1957), J. Biol. Chem., 229, 905-920.
[Patel 1976] Patel, R.N.; Hou, C.T.; Felix, A.; Lillard, M.O. Catechol 1,2-dioxygenase from Acinetobacter calcoaceticus: purification and properties (1976), J. Bacteriol., 127, 536-544.
[Dorn 1978] Dorn, E.; Knackmuss, H.J. Chemical structure and biodegradability of halogenated aromatic compounds. Two catechol 1,2-dioxygenases from a 3-chlorobenzoate-grown pseudomonad (1978), Biochem. J., 174, 73-84.
[Itoh 1981] Itoh, M. Characteristics of a new catechol 1,2-oxygenase from Trichosporon cutaneum WY 2-2 (1981), Agric. Biol. Chem., 45, 2787-2796.
[Aoki 1984a] Aoki, K.; Konohana, T.; Shinke, R.; Nishira, H. Purification and characterization of catechol 1,2-dioxygenase from aniline-assimilating Rhodococcus erythropolis AN-13 (1984), Agric. Biol. Chem., 48, 2087-2095.
[Chen 1985] Chen, Y.P.; Glenn, A.R.; Dilworth, M.J. Aromatic metabolism in Rhizobium trifolii: catechol 1,2-dioxygenase (1985), Arch. Microbiol., 141, 225-228.
[Nakai 1988] Nakai, C.; Nakazawa, T.; Nozaki, M. Purification and properties of catechol 1,2-dioxygenase (pyrocatechase) from Pseudomonas putida mt-2 in comparison with that from Pseudomonas arvilla C-1 (1988), Arch. Biochem. Biophys., 267, 701-713.
[Nakai 1980] Nakai, C.; Horiike, K.; Kuramitsu, S.; Kagamiyama, H.; Nozaki, M. Three isoenzymes of catechol 1,2-dioxygenase (pyrocatechase) alphaalpha, alphabeta, and betabeta from Pseudomonas arvilla C-1 (1980), J. Biol. Chem., 265, 660-665.
[Chen 1990] Chen, Y.P.; Lovell, C.R. Purification and properties of catechol 1,2-dioxygenase from Rhizobium leguminosarum biovar viceae USDA 2370 (1990), Appl. Environ. Microbiol., 56, 1971-1973.
[Sauret-Ignazi 1996] Sauret-Ignazi, G.; Gagnon, J.; Beguin, C.; Barrelle, M.; Markowicz, J.; Pelmont, J.; Toussaint, A. Characterization of a chromosomally encoded catechol 1,2-dioxygenase (E.C. 1.13.11.1) from Alcaligenes eutrophus CH34 (1996), Arch. Microbiol., 166, 42-50.
[Briganti 1997] Briganti, F.; Pessione, E.; Giunta, C.; Scozzafava, A. Purification, biochemical properties and substrate specificity of a catechol 1,2-dioxygenase from a phenol degrading Acinetobacter radioresistens (1997), FEBS Lett., 416, 61-64.
[Ridder 1998] Ridder, L.; Briganti, F.; Boersma, M.G.; Boeren, S.; Vis, E.H.; Scozzafava, A.; Veeger, C.; Rietjens, I.M.C.M. Quantitative structure/activity relationship for the rate of conversion of C4-substituted catechols by catechol-1,2-dioxygenase from Pseudomonas putida (arvilla) C1 (1998), Eur. J. Biochem., 257, 92-100.
[Strachan 1998] Strachan, P.D.; Freer, A.A.; Fewson, C.A. Purification and characterization of catechol 1,2-dioxygenase from Rhodococcus rhodochrous NCIMB 13259 and cloning and sequencing of its catA gene (1998), Biochem. J., 333, 741-747.
[Murakami 1998] Murakami, S.; Wang, C.L.; Naito, A.; Shinke, R.; Aoki, K. Purification and characterization of four catechol 1,2-dioxygenase isoenzymes from the benzamide-assimilating bacterium Arthrobacter species BA-5-17 (1998), Microbiol. Res., 153, 163-171.
[Wang 2001] Wang, C.L.; Takenaka, S.; Murakami, S.; Aoki, K. Production of catechol from benzoate by the wild strain Ralstonia species Ba-0323 and characterization of its catechol 1,2-dioxygenase (2001), Biosci. Biotechnol. Biochem., 65, 1957-1964.
[Briganti 2000] Briganti, F.; Pessione, E.; Giunta, C.; Mazzoli, R.; Scozzafava, A. Purification and catalytic properties of two catechol 1,2-dioxygenase isozymes from benzoate-grown cells of Acinetobacter radioresistens (2000), J. Protein Chem., 19, 709-716.
[Pieper 1993] Pieper, D.H.; Stadler-Fritzsche, K.; Engesser, K.H.; Knackmuss, H.J. Metabolism of 2-chloro-4-methylphenoxyacetate by Alcaligenes eutrophus JMP 134 (1993), Arch. Microbiol., 160, 169-178.
[Shen 2004] Shen, X.H.; Liu, Z.P.; Liu, S.J. Functional identification of the gene locus (ncg1231) and characterization of catechol 1,2-dioxygenase in Corynebacterium glutamicum (2004), Biotechnol. Lett., 26, 575-580.
[Suzuki 2002] Suzuki, K.; Ichimura, A.; Ogawa, N.; Hasebe, A.; Miyashita, K. Differential expression of two catechol 1,2-dioxygenases in Burkholderia sp. strain TH2 (2002), J. Bacteriol., 184, 5714-5722.
[Matsumura 2004] Matsumura, E.; Ooi, S.; Murakami, S.; Takenaka, S.; Aoki, K. Constitutive synthesis, purification, and characterization of catechol 1,2-dioxygenase from the aniline-assimilating bacterium Rhodococcus sp. AN-22 (2004), J. Biosci. Bioeng., 98, 71-76.
[Tsai 2007] Tsai, S.C.; Li, Y.K. Purification and characterization of a catechol 1,2-dioxygenase from a phenol degrading Candida albicans TL3 (2007), Arch. Microbiol., 187, 199-206.
[Karigar 2006] Karigar, C.; Mahesh, A.; Nagenahalli, M.; Yun, D.J. Phenol degradation by immobilized cells of Arthrobacter citreus (2006), Biodegradation, 17, 47-55.
[Wang 2006] Wang, C.; You, S.; Wang, S. Purification and characterization of a novel catechol 1,2-dioxygenase from Pseudomonas aeruginosa with benzoic acid as a carbon source (2006), Proc. Biochem., 41, 1594-1601.
[Sanakis 2003] Sanakis, Y.; Mamma, D.; Christakopoulos, P.; Stamatis, H. Catechol 1,2-dioxygenase from Pseudomonas putida in organic media - an electron paramagnetic resonance study (2003), Int. J. Biol. Macromol., 33, 101-106.
[Bouknight 1975] Bouknight, R.R.; Sadoff, H.L. Tryptophan catabolism in Bacillus megaterium (1975), J. Bacteriol., 121, 70-76.
[Camara 2007] Camara, B.; Bielecki, P.; Kaminski, F.; dos Santos, V.M.; Plumeier, I.; Nikodem, P.; Pieper, D.H. A gene cluster involved in degradation of substituted salicylates via ortho cleavage in Pseudomonas sp. strain MT1 encodes enzymes specifically adapted for transformation of 4-methylcatechol and 3-methylmuconate (2007), J. Bacteriol., 189, 1664-1674.
[Cao 2008] Cao, B.; Geng, A.; Loh, K.C. Induction of ortho- and meta-cleavage pathways in Pseudomonas in biodegradation of high benzoate concentration: MS identification of catabolic enzymes (2008), Appl. Microbiol. Biotechnol., 81, 99-107.
[Blasco 2008] Blasco, R.; Ramos, J.L.; Wittich, R.M. Pseudomonas aeruginosa strain RW41 mineralizes 4-chlorobenzenesulfonate, the major polar by-product from DDT manufacturing (2008), Environ. Microbiol., 10, 1591-1600.
[Giedraityte 2009] Giedraityte, G.; Kalediene, L. Catechol 1,2-dioxygenase from alpha-naphthol degrading thermophilic Geobacillus sp. strain: Purification and properties (2009), Cent. Eur. J. Biol., 4, 68-73.
[Caglio 2009] Caglio, R.; Valetti, F.; Caposio, P.; Gribaudo, G.; Pessione, E.; Giunta, C. Fine-tuning of catalytic properties of catechol 1,2-dioxygenase by active site tailoring (2009), ChemBioChem, 10, 1015-1024.
[Gou 2009] Gou, M.; Qu, Y.; Zhou, J.; Li, A.; Salah Uddin, M. Characterization of catechol 1,2-dioxygenase from cell extracts of Sphingomonas xenophaga QYY (2009), Sci. China, Ser. B, Chem. Life Sci. Earth Sci., 52, 615-620.
[Guzik 2009] Guzik, U.; Gren, I.; Wojcieszynska, D.; Labuzek, S. Isolation and characterization of a novel strain of stenotrophomonas maltophilia possessing various dioxygenases for monocyclic hydrocarbon degradation (2009), Braz. J. Microbiol., 40, 285-291.
[Micalella 2011] Micalella, C.; Martignon, S.; Bruno, S.; Pioselli, B.; Caglio, R.; Valetti, F.; Pessione, E.; Giunta, C.; Rizzi, M. X-ray crystallography, mass spectrometry and single crystal microspectrophotometry: A multidisciplinary characterization of catechol 1,2 dioxygenase (2011), Biochim. Biophys. Acta, 1814, 817-823.
[Matera 2010] Matera, I.; Ferraroni, M.; Kolomytseva, M.; Golovleva, L.; Scozzafava, A.; Briganti, F. Catechol 1,2-dioxygenase from the Gram-positive Rhodococcus opacus 1CP: Quantitative structure/activity relationship and the crystal structures of native enzyme and catechols adducts (2010), J. Struct. Biol., 170, 548-564.
[Guzik 2013a] Guzik, U.; Hupert-Kocurek, K.; Sitnik, M.; Wojcieszynska, D. High activity catechol 1,2-dioxygenase from Stenotrophomonas maltophilia strain KB2 as a useful tool in cis,cis-muconic acid production (2013), Antonie van Leeuwenhoek, 103, 1297-1307.
[Caglio 2013] Caglio, R.; Pessione, E.; Valetti, F.; Giunta, C.; Ghibaudi, E. An EPR, thermostability and pH-dependence study of wild-type and mutant forms of catechol 1,2-dioxygenase from Acinetobacter radioresistens S13 (2013), Biometals, 26, 75-84.
[Pandeeti 2011] Pandeeti, E.V.; Siddavattam, D. Purification and characterization of catechol 1,2-dioxygenase from Acinetobacter sp. DS002 and cloning, sequencing of partial catA gene (2011), Indian J. Microbiol., 51, 312-318.
[Guzik 2011] Guzik, U.; Gren, I.; Hupert-Kocurek, K.; Wojcieszynska, D. Catechol 1,2-dioxygenase from the new aromatic compounds - degrading Pseudomonas putida strain N6 (2011), Int. Biodeter. Biodegrad., 65, 504-512.
[Subbotina 2016] Subbotina, N.; Kolomytseva, M.; Baskunov, B.; Golovlev, L. Catechol 1,2-dioxygenase induced in Rhodococcus opacus strain 1CP cultured in the presence of 3-hydroxybenzoate (2016), Microbiology (Russian Federation), 85, 638-641 .
[Lin 2015] Lin, J.; Milase, R.N. Purification and characterization of catechol 1,2-dioxygenase from Acinetobacter sp. Y64 strain and Escherichia coli transformants (2015), Protein J., 34, 421-433 .
[Muthu 2018] Muthu, M.; Ophir, Y.; Macdonald, L.J.; Vaidya, A.; Lloyd-Jones, G. Versatile catechol dioxygenases in Sphingobium scionense WP01T (2018), Antonie van Leeuwenhoek, 111, 2293-2301 .
[Aravind 2021] Aravind, M.K.; Varalakshmi, P.; John, S.A.; Ashokkumar, B. Catechol 1,2-dioxygenase from Paracoccus sp. MKU1-A greener and cleaner bio-machinery for cis,cis-muconic acid production by recombinant Escherichia coli (2021), Front. Bioeng. Biotechnol., 9, 703399 .
[Rodriguez-Salazar 2020] Rodriguez-Salazar, J.; Almeida-Juarez, A.G.; Ornelas-Ocampo, K.; Millan-Lopez, S.; Raga-Carbajal, E.; Rodriguez-Mejia, J.L.; Muriel-Millan, L.F.; Godoy-Lozano, E.E.; Rivera-Gomez, N.; Rudino-Pinera, E.; Pardo-Lopez, L. Characterization of a novel functional trimeric catechol 1,2-dioxygenase from a Pseudomonas stutzeri isolated from the gulf of Mexico (2020), Front. Microbiol., 11, 1100 .
[Han 2020] Han, L.; Chen, S.; Zhou, J. Expression and cloning of catA encoding a catechol 1,2-dioxygenase from the 2,4-D-degrading strain Cupriavidus campinensis BJ71 (2020), Prep. Biochem. Biotechnol., 50, 486-493 .